Cimetidine
Pan troglodytes, Comparative Toxicogenomics Database, MeSH D002927

Interactions in context:
- Cimetidine inhibits the reaction [CYP3A4 protein results in increased oxidation of 7-benzyloxy-4-trifluoromethylcoumarin] (PMID 19299527)
